ASNS
Organism: Homo sapiens

Complexes listed under this subunit:
1. ASNS x2 [PDB; PDB:6gq3, PDB:8sue, PDB:9b6c]